EC 1.7.1.1: nitrate reductase (NADH) (BRENDA) (part 5 of 7)

KM (continued):
- 0.24 mM for nitrate; Hordeum vulgare [Kuo 1980]
- 0.27 mM for nitrate; Hordeum vulgare [Oji 1985]
- 0.27 mM for nitrate (pH 7.5, 30°C, cytosolic isoform); Solanum lycopersicum [Lo Piero 2003]
- 0.275 mM for menadione; Cucurbita pepo [Smarrelli 1979]
- 0.295 mM for nitrate; Skeletonema costatum [Gao 1993]
- 0.34 mM for nitrate; Triticum aestivum [Sherrard 1979]
- 0.443 mM for nitrate (N-terminal fragment, pH 7, 22°C); Arabidopsis thaliana [Mohn 2019]
- 0.5 mM for nitrate (at 0.2 mM bromophenol blue); Cucurbita sp. [Campbell 1986]
- 0.54 mM for reduced bromophenol blue; Rhodobacter capsulatus [Blasco 1997]
- 0.739 mM for BrO3- (ionic strength: 50 mM); Spinacia oleracea [Barber 1990]
- 0.87 mM for reduced methyl viologen; Rhodobacter capsulatus [Blasco 1997]
- 0.97 mM for nitrate (pH 7.5, 30°C, membrane-bound isoform); Solanum lycopersicum [Lo Piero 2003]
- 10.75 mM for IO3- (ionic strength: 50 mM); Spinacia oleracea [Barber 1990]
- 100 mM for oxidized 2,6-dichlorophenolindophenol; Rhodobacter capsulatus [Blasco 1997]
- 13 mM for nitrate (reaction with bromophenol blue); Rhodobacter capsulatus [Blasco 1997]
- 2.12 mM for nitrate (N-terminal fragment, pH 7, 22°C); Arabidopsis thaliana [Mohn 2019]
- 80 mM for ferricytochrome c; Rhodobacter capsulatus [Blasco 1997]

kcat:
- 1.4 s-1 for NADH; Spinacia oleracea [Barber 2002]
- 1.5 s-1 for ferricytochrome c (pH 7.0, 25°C, functional FAD-containing domain plus heme-containig domain); Spinacia oleracea [Barber 2002]
- 1.8 s-1 for nitrate (GST-tagged molybdenum domain, 25°C, pH 7.6); Spinacia oleracea [Pollock 2002]
- 13.4 s-1 for nitrate (N-terminal plus C-terminal fragment, pH 7, 22°C); Arabidopsis thaliana [Mohn 2019]
- 1300 s-1 for ferricyanide (pH 7.0, 25°C, functional FAD-containing domain); Spinacia oleracea [Barber 2002]
- 1400 s-1 for NADH (pH 7.0, 25°C, functional FAD-containing domain domain plus heme-containig domain); Spinacia oleracea [Barber 2002]
- 2.5 s-1 for nitrate (His-tagged molybdenum domain, 25°C, pH 7.6); Spinacia oleracea [Pollock 2002]
- 200 s-1 for NADH; Zea mays [Barbier 2005]
- 210 s-1 for NADH; Arabidopsis thaliana [Barbier 2005]
- 33 s-1 for nitrate (22°C, pH not specified in the publication); Arabidopsis thaliana [Lambeck 2010]
- 51 s-1 for nitrate (N-terminal fragment, pH 7, 22°C); Arabidopsis thaliana [Mohn 2019]
- 69 s-1 for nitrate (N-terminal fragment, pH 7, 22°C); Arabidopsis thaliana [Mohn 2019]
- 835 s-1 for ferricyanide; Arabidopsis thaliana [Barbier 2005]
- 897 s-1 for ferricyanide; Zea mays [Barbier 2005]
- 9.6 s-1 for nitrate (N-terminal plus C-terminal fragment, pH 7, 22°C); Arabidopsis thaliana [Mohn 2019]

kcat/KM:
- 155 mM-1 s-1 for nitrate (N-terminal fragment, pH 7, 22°C); Arabidopsis thaliana [Mohn 2019]
- 24 mM-1 s-1 for nitrate (N-terminal fragment, pH 7, 22°C); Arabidopsis thaliana [Mohn 2019]

Specific activity:
- enzyme activity in cells under different culture conditions, overview; Fusarium oxysporum [Fujii 2008]
- in vivo nitrate reductase assay by vacuum-infiltration procedure in leaf sections; Spinacia oleracea, Zea mays, Glycine max [Maurino 1986]
- 0.001 µmol/min/mg (in leaves of nitrate-free grown plants); Triticum turgidum subsp. durum [Carillo 2005]
- 0.0015 µmol/min/mg (His-tagged molybdenum domain, 25°C, pH 7.6); Spinacia oleracea [Pollock 2002]
- 0.0108 µmol/min/mg (GST-tagged molybdenum domain, 25°C, pH 7.6); Spinacia oleracea [Pollock 2002]
- 0.029 µmol/min/mg (in leaves of plants grown on medium containing 10 mM nitrate); Triticum turgidum subsp. durum [Carillo 2005]
- 0.03 µmol/min/mg (in roots of nitrate-free grown plants); Triticum turgidum subsp. durum [Carillo 2005]
- 0.045 µmol/min/mg (in roots of plants grown on medium containing 10 mM nitrate); Triticum turgidum subsp. durum [Carillo 2005]
- 0.89 µmol/min/mg; Zea mays [Campbell 1978]
- 1.747 µmol/min/mg; Auxenochlorella pyrenoidosa [Schloemer 1973]
- 1.9 µmol/min/mg; Cucurbita pepo [Campbell 1978]
- 10.5 µmol/min/mg (cells in presence of NO3- and under O2-limitation); Fusarium oxysporum [Fujii 2008]
- 100 µmol/min/mg; Cucurbita maxima [Redinbaugh 1983]
- 103 µmol/min/mg; Spinacia oleracea [Nakagawa 1985]
- 12.5 µmol/min/mg; Neopyropia yezoensis [Nakamura 1993]
- 2 µmol/min/mg; Cucurbita pepo [Campbell 1978]
- 2.5 µmol/min/mg; Spinacia oleracea [De La Rosa 1981]
- 21.8 µmol/min/mg; Triticum aestivum [Jones 1985]
- 23.1 µmol/min/mg; Triticum aestivum [Sherrard 1979]
- 23.5 µmol/min/mg; Glycine max [Kanayama 1999]
- 24.8 µmol/min/mg; Spinacia oleracea [Fido 1987]
- 3 µmol/min/mg; Skeletonema costatum [Gao 1993]
- 3.37 µmol/min/mg; Agarophyton tenuistipitatum [Lopes 2002]
- 32 µmol/min/mg; Arabidopsis thaliana [Su 1997]
- 37 µmol/min/mg; Hordeum vulgare [Oji 1985]
- 4 µmol/min/mg; Thalassiosira pseudonana [Smarrelli 1980]
- 51.5 µmol/min/mg; Spinacia oleracea [Fido 1984]
- 52.33 µmol/min/mg (pH 8.5, 25°C); Emiliania huxleyi [Iwamoto 2003]
- 6.48 µmol/min/mg; Hordeum vulgare [Campbell 1983]
- 60-70 µmol/min/mg; Zea mays [Nakagawa 1984]
- 8 µmol/min/mg; Hordeum vulgare [Kuo 1980]
- 82 µmol/min/mg; Nicotiana plumbaginifolia [Moureaux 1989]
- 9.51 µmol/min/mg (c2NR); Glycine max [Streit 1985]
- 92.68 µmol/min/mg; Chlorella vulgaris [Giri 1979]
- 95 µmol/min/mg; Cucurbita maxima [Redinbaugh 1985]

Function:
- evolution (the enzyme contains a cysteine ligand and two oxido-ligands, and is a member of the sulfite oxidase, SO, family, defined by the identity of the ligands bound to the Mo center); Chlamydomonas reinhardtii, Homo sapiens [Llamas 2017]
- metabolism (NarJ serves as a chaperone for both the anaerobic respiratory nitrate reductase (NarG, cf. EC 1.7.5.1) and the assimilatory nitrate reductase NasC, the latter of which is active during both aerobic and anaerobic nitrate assimilation. Both NasC and NarG are inactive in the absence of NarJ. 50% of NarJ binds in a 1:1 complex with NasC and the remaining 50% binds in a 1:1 complex with NarG); Paracoccus denitrificans [Pinchbeck 2019]
- metabolism (nitric oxide is an important signaling molecule regulating nitrate reductase activity, and cGMP participates as secondary messenger on this regulation by phosphorylation and desphosphorylation processes); Agarophyton chilense [Chow 2013]
- metabolism (the reductive NO production pathway uses nitrite as substrate for NO production and involves either the nitrate reductase enzyme, the plasma membrane-bound nitrite:NO reductase, or mitochondrial nitrite reduction); Homo sapiens [Llamas 2017]
- metabolism (the reductive NO production pathway uses nitrite as substrate for NO production and involves either the nitrate reductase enzyme, the plasma membrane-bound nitrite:NO reductase, or mitochondrial nitrite reduction. Plant nitrate reductase-dependent mARC activity, NOFNiR, can catalyze NO production from nitrite in the presence of millimolar concentrations of nitrate, which strongly inhibits the NO producing nitrite reductase activity of the nitrate reductase. Two molybdoenzymes, nitrate reductase NR and nitrate reductase-dependent mARC, are needed together for NO production in plants. The dual system NR and mARC is the major player for NO production in plants. This cytosolic NO synthesis is strictly dependent on the nitrate reductase-diaphorase activity, and independent of the Moco domain of nitrate reductase); Chlamydomonas reinhardtii [Llamas 2017]
- physiological function (NarB, NarGHJI, dehydrogenase MSMEG_2237 and MSMEG_6816 are not required for nitrate reduction as MSMEG_4206 serves as the sole assimilatory nitrate reductase); Mycolicibacterium smegmatis [Cardoso 2021]
- physiological function (a total of 74 genes are induced in cells grown with nitrate as N-source compared with ammonium, including nasTSABGHC and ntrBC genes. The nasABGHC genes constitute a transcriptional unit. The nasTS and nasABGHC transcripts are detected at similar levels with nitrate or glutamate as N-source, but nasABGHC transcript is undetectable in ammonium-grown cells. The nasT mutant lacks both nasABGHC transcript and nicotinamide adenine dinucleotide (NADH)-dependent nitrate reductase activity. The nasS mutant shows similar levels of the nasABGHC transcript to the wild-type strain and displays NasG protein and NADH-nitrate reductase activity with all N-sources tested, except with ammonium); Paracoccus denitrificans [Luque-Almagro 2017]
- physiological function (isoform NIA1 is the more efficient nitrite reductase while isoform NIA2 exhibits higher nitrate reductase activity); Arabidopsis thaliana [Mohn 2019]
- physiological function (nitrate reductase is the first enzyme in the nitrogen assimilatory pathway, which reduces nitrate to nitrite. Nitrate reductase is a key enzyme in nitrogen metabolism, that has been implicated in the production of nitric oxide (NO) in plants. In the red macroalga, nitrate reductase activity is modulated by photosynthetic electron transport chain and nitric oxide balance, direct dependence of nitrate reductase activity on the PSII and PSI electron flux, overview); Agarophyton chilense [Chow 2013]
- physiological function (the enzyme, instead of cytochrome b5 components, provides the electrons required for the reduction of nitrite to NO by amidoxime reducing component, i.e. crARC, or NO forming nitrite reductase, i.e. NOFNiR, respectively. Eukaryotic nitrate reductase is a cytoplasmic enzyme that catalyzes the reduction of nitrate to nitrite, which is the first step of nitrate assimilation in plants, algae and fungi. To synthesize NO from nitrite, nitrate reductase is able to substitute Cytb5 and Cytb5-R by mARC as acceptors of the electrons coming from NAD(P)H. NItrate reductase is playing a central role in plant biology by modulating the levels of NO); Chlamydomonas reinhardtii [Llamas 2017]
- physiological function (the enzyme, instead of cytochrome b5 components, provides the electrons required for the reduction of nitrite to NO by mitochondrial amidoxime reducing component, i.e. mARC, or NO forming nitrite reductase, i.e. NOFNiR, respectively. Eukaryotic nitrate reductase is a cytoplasmic enzyme that catalyzes the reduction of nitrate to nitrite, which is the first step of nitrate assimilation in plants, algae and fungi); Homo sapiens [Llamas 2017]

Expression:
- Chlamydomonas mARC and nitrate reductase NR are intimately connected at the level of transcription and activity; Chlamydomonas reinhardtii [Llamas 2017]
- the maximal nitrate reductase activity appears on the 2nd day for algae grown at 10, 15, and 20°C and on the 1st day in the 25 and 30°C (high-temperature) groups. The algal growth ends earlier at a high temperature, ending after 5 d at 30 and 25°C and 7 d at 20°C and 9 d at 15°C, and the algae at 10°C grow during the incubation period; Ulva prolifera [BRENDA reference 765265]
- down-regulated (ammonium strongly downregulates nitrate reductase expression); Chlamydomonas reinhardtii [Llamas 2017]

Localisation:
- cytoplasm; Chlamydomonas reinhardtii, Homo sapiens, Agarophyton chilense [Llamas 2017, Chow 2013]
- cytosol; Lupinus albus, Helianthus annuus [Correia 2005]
- cytosol (two isozymes, a membranebound, and a cytosolic form); Solanum lycopersicum [Lo Piero 2003]
- membrane (constitutive nitrate reductase exists mostly in membranes); Bradyrhizobium sp. [Chamber-Perez 2002]
- membrane (two isozymes, a membranebound, and a cytosolic form); Solanum lycopersicum [Lo Piero 2003]

Source tissue:
- guard cell, generating nitric oxide in response to treatment with abscisic acid and nitrite; Arabidopsis thaliana [Desikan 2002]
- bud; Camellia sinensis [Venkatesan 2005]
- callus; Zea mays [Sorger 1986]
- cell suspension culture (suspension culture of the XD cell line. As tobacco XD cell culture progresses through the exponential phase of growth into the stationary phase, due to depletion of nitrate, the overt nitrate reductase activity decreases and the latent form becomes predominant. 9fold activation of the enzyme activity is observed in extracts from late-exponential phase cultures); Nicotiana tabacum [Trinity 1991]
- cotyledon; Cucurbita pepo, Cucurbita maxima, Cucumis sativus, Raphanus sativus, Sinapis alba, Gossypium hirsutum [Campbell 1978, Smarrelli 1983, Redinbaugh 1983, Hageman 1971, Schuster 1989, Redinbaugh 1985, Tischler 1978]
- embryo; Agrostemma githago [Kende 1972]
- leaf; Glycine max, Zea mays, Hordeum vulgare, Spinacia oleracea, Oryza sativa, Triticum aestivum, Pisum arvense, Solanum lycopersicum, Capsicum frutescens, Brassica oleracea, Lemna minor, Amaranthus hybridus, Chenopodium album, Amaranthus tricolor, Nicotiana plumbaginifolia, Cucurbita maxima, Ricinus communis, Phragmites australis, Glyceria maxima, Triticum turgidum subsp. durum, Lactuca sativa, Camellia sinensis, Lupinus albus, Helianthus annuus [Streit 1985, Gowri 1989, Min Kuo 1982, De La Rosa 1981, Kuo 1980, Jolly 1978, Kadam 1974, Jawali 1983, Barber 1989, Aryan 1984, Echevarria 1984, Aryan 1985, Kubo 1988, Oji 1987, Maldonado 1982, Aryan 1983, Wallace 1975, Maurino 1986, Kuo 1982, Hageman 1971, Sane 1987, Nakagawa 1985, Fido 1984, Oji 1985, Moureaux 1989]
- leaf; further papers [Lim 2001, Lo Piero 2003, Tsai 2003, Munzarova 2006, Carillo 2005, Dubois 2005, Venkatesan 2005, Correia 2005, Sinnige 2005, Debouba 2006, Sicher 2008]
- leaf (6-day-old primary leaves); Hordeum vulgare [Wray 1981]
- leaf (enzyme from leaf and root are different proteins on the basis of their antigenic behaviour); Spinacia oleracea [Ferrario 1983]
- leaf (from 8-day-old seedlings); Triticum aestivum [Sherrard 1979]
- leaf (primary leaf, two enzyme form: NRI and NRII); Zea mays [Poulle 1987]
- leaf (primary leaves); Zea mays [Nakagawa 1984]
- leaf (young first leaves); Glycine max [Jolly 1976]
- rhizome; Phragmites australis, Glyceria maxima [Munzarova 2006]
- root; Spinacia oleracea, Nicotiana tabacum, Arabidopsis thaliana, Cucumis sativus, Phragmites australis, Glyceria maxima, Triticum turgidum subsp. durum, Hordeum vulgare, Lupinus albus, Helianthus annuus, Solanum lycopersicum [Barber 1990, Sherameti 2005, Reda 2006, Munzarova 2006, Carillo 2005, Fan 2006, Correia 2005, Debouba 2006]
- root (enzyme from leaf and root are different proteins on the basis of their antigenic behaviour); Spinacia oleracea [Ferrario 1983]
- root (primary and regenerated roots of nitrate-grown seedlings); Oryza sativa [Leong 1980]
- root (root nodules); Glycine max [Kanayama 1999]
- root nodule; Glycine max [Kanayama 1999]
- scutellum; Zea mays [Batt 1983, Wallace 1975, Sorger 1986]
- seedling; Triticum aestivum, Zea mays, Oryza sativa, Hordeum vulgare [Jones 1985, Long 1990, Leong 1980, Wallace 1975, Kuo 1982, Sorger 1986, Nakagawa 1984]
- shoot; Hordeum vulgare, Zea mays, Triticum aestivum, Suaeda maritima [Wray 1979, Datta 1983, Jones 1985, Billard 1982]
- shoot (4 day old); Hordeum vulgare [Campbell 1983]
- shoot (the activity in roots reaches up to 80% of the shoot activity at 4 d of age); Zea mays [Long 1990]
- shoot (tip); Triticum aestivum [Datta 1983]
- stem; Phragmites australis, Glyceria maxima [Munzarova 2006]

References:
[Streit 1985] Streit, L.; Nelson, R.S.; Harper, J.E. Nitrate reductases from wild-type and nr1-mutant soybean (Glycine max L. merr.) leaves (1985), Plant Physiol., 78, 80-84.
[Gowri 1989] Gowri, G.; Campbell, W.H. cDNA clones for corn leaf NADH:nitrate reductase and chloroplast NAD(P)+:glyceraldehyde-3-phosphate dehydrogenase (1989), Plant Physiol., 90, 792-798.
[Min Kuo 1982] Min Kuo, T.; Somers, D.A.; Kleinhofs, A.; Warner, R.L. NADH-nitrate reductase in barley leaves. Identification and amino acid composition of subunit protein (1982), Biochim. Biophys. Acta, 708, 75-81.
[De La Rosa 1981] De La Rosa, F.F.; Palacian, E. Spinach nitrate reductase. Kinetic studies of NADH-diaphorase (1981), Plant Sci. Lett., 21, 1-8.
[Kuo 1980] Kuo, T.; Kleinhofs, A.; Warner, R.L. Purification and partial characterization of nitrate reductase from barley leaves (1980), Plant Sci. Lett., 17, 371-381.
[Wray 1979] Wray, J.L.; Small, I.S.; Brown, J. A model for the subunit composition of higher-plant NADH-nitrate reductase (1979), Biochem. Soc. Trans., 7, 739-741.
[Giri 1979] Giri, L.; Ramadoss, C.S. Physical studies on assimilatory nitrate reductase from Chlorella vulgaris (1979), J. Biol. Chem., 254, 11703-11712.
[Smarrelli 1979] Smarrelli, J.; Campbell, W.H. NADH dehydrogenase activity of higher plant nitrate reductase (NADH) (1979), Plant Sci. Lett., 16, 139-147.
[Sherrard 1979] Sherrard, J.H.; Dalling, M.J. In vitro stability of nitrate reductase from wheat leaves (1979), Plant Physiol., 63, 346-353.
[Jolly 1978] Jolly, S.O.; Tolbert, N.E. NADH-nitrate reductase inhibitor from soybean leaves (1978), Plant Physiol., 62, 197-203.
[Campbell 1978] Campbell, W.H.; Smarrelli, J. Purification and kinetics of higher plant NADH:nitrate reductase (1978), Plant Physiol., 61, 611-616.
[Kadam 1974] Kadam, S.S.; Gandhi, A.P.; Sawhney, S.K.; Naik, M.S. Inhibitor of nitrate reductase in the roots of rice seedlings and its effect on the enzyme activity in the presence of NADH (1974), Biochim. Biophys. Acta, 350, 162-170.
[Kende 1972] Kende, H.; Shen, T.C. Nitrate reductase in Agrostemma githago. Comparison of the inductive effects of nitrate and cytokinin (1972), Biochim. Biophys. Acta, 286, 118-125.
[Smarrelli 1983] Smarrelli, J.; Campbell, W.H. Heavy metal inactivation and chelator stimulation of higher plant nitrate reductase (1983), Biochim. Biophys. Acta, 742, 435-445.
[Ferrario 1983] Ferrario, S.; Hirel, B.; Gadal, P. Immuno chemical characterization of nitrate reductase from spinach leaves and roots (1983), Biochem. Biophys. Res. Commun., 113, 733-737.
[Jawali 1983] Jawali, N.; Sane, P.V. Mechanism of reactivation of cyanide-inactivated nitrate reductase by flavins in light (1983), FEBS Lett., 158, 213-216.
[Redinbaugh 1983] Redinbaugh, M.G.; Campbell, W.H. Reduction of ferric citrate catalyzed by NADH:nitrate reductase (1983), Biochem. Biophys. Res. Commun., 114, 1182-1188.
[Datta 1983] Datta, N.; Rao, L.V.M.; Guha-Mukherjee, S.; Sopory, S.K. Activation and stabilization of nitrate reductase by NADH in wheat and maize (1983), Phytochemistry, 22, 821-824.
[Barber 1989] Barber, M.J.; Notton, B.A.; Kay, C.J.; Solomonson, L.P. Chloride inhibition of spinach nitrate reductase (1989), Plant Physiol., 90, 70-94.
[Aryan 1984] Aryan, A.P.; Wallace, W.; Nicholas, D.J.D. Effects of NADH and thiol compounds on wheat leaf nitrate reductase (1984), Phytochemistry, 23, 719-721.
[Smarrelli 1980] Smarrelli, J.; Campbell, W.H. Activation of Thalassiosira pseudonana NADH: nitrate reductase (1980), Phytochemistry, 19, 1601-1605.
[Echevarria 1984] Echevarria, C.; Maurino, S.G.; Maldonado, J.M. Reversible inactivation of maize leaf nitrate reductase (1984), Phytochemistry, 23, 2155-2158.
[Aryan 1985] Aryan, A.P.; Wallace, W. Reversible inactivation of wheat leaf nitrate reductase by NADH, involving superoxide ions generated by the oxidation of thiols and FAD (1985), Biochim. Biophys. Acta, 827, 215-220.
[Jones 1985] Jones, P.W.; Mhuimhneachain, M.N. The activity and stability of wheat nitrate reductase in vitro (1985), Phytochemistry, 24, 385-392.
[Trinity 1991] Trinity, P.M.; Filner, P. Activation and inactivation of NADH nitrate reductase in tobacco XD cells (1991), Phytochemistry, 30, 69-71.
[Long 1990] Long, D.M.; Oaks, A. Stabilization of nitrate reductase in maize roots by chymostatin (1990), Plant Physiol., 93, 846-850.
[Barber 1990] Barber, M.J.; Notton, B.A. Spinach nitrate reductase (1990), Plant Physiol., 93, 537-540.
[Kubo 1988] Kubo, Y.; Ogura, N.; Nakagawa, H. Limited proteolysis of the nitrate reductase from spinach leaves (1988), J. Biol. Chem., 263, 19684-19689.
[Oji 1987] Oji, Y.; Ryoma, Y.; Wakiuchi, N.; Okamoto, S. Effect of inorganic orthophosphate on in vitro activity of NADH-nitrate reductase isolated from 2-row barley leaves (1987), Plant Physiol., 83, 472-474.
[Campbell 1986] Campbell, W.H. Properties of bromophenol blue as an electron donor for higher plant NADH:nitrate reductase (1986), Plant Physiol., 82, 729-732.
[Batt 1983] Batt, R.G.; Wallace, W. A comparison of the effect of trypsin and a maize root proteinase on nitrate reductase and other enzymes from maize (1983), Biochim. Biophys. Acta, 744, 205-211.
[Poulle 1987] Poulle, M.; Oaks, A.; Bzonek, P.; Goodfellow, V.J.; Solomonson, L.P. Characterization of nitrate reductases from corn leaves (Zea mays cv W64AxW182E) and Chlorella vulgaris (1987), Plant Physiol., 85, 375-378.
[Leong 1980] Leong, C.C.; Shen, T.C. Nitrate reductase inhibitor of rice plants (1980), Biochim. Biophys. Acta, 612, 245-252.
[Maldonado 1982] Maldonado, J.M.; Notton, B.A.; Hewitt, E.J. The reactivation of nitrate reductase from spinach (Spinacea oleracea L.) inactivated by NADH and cyanide: effects of peroxidase and associated systems (1982), Planta, 156, 289-294.
[Aryan 1983] Aryan, A.P.; Batt, R.G.; Wallace, W. The reactivation of nitrate reductase from spinach (Spinacia oleracea L.) Inactivated by NADH and cyanide: effects of peroxidase and associated systems (1983), Plant Physiol., 71, 582-587.
[Wallace 1975] Wallace, W. Effects of a nitrate reductase inactivating enzyme and NAD(P)H on the nitrate reductase from higher plants and Neurospora (1975), Biochim. Biophys. Acta, 377, 239-250.
[Wray 1981] Wray, J.L.; Kirk, D.W. Inhibition of NADH-nitrate reductase degradation in barley leaf extracts by leupeptin (1981), Plant Sci. Lett., 23, 207-213.
[Maurino 1986] Maurino, S.G.; Echevarria, C.; Mejias, J.A.; Vargas, M.A.; Maldonado, J.M. Properties of the in vivo nitrate reductase assay in maize, soybean, and spinach leaves (1986), J. Plant Physiol., 124, 123-130.
[Billard 1982] Billard, J.P.; Boucaud, J. Effect of sodium chloride on the nitrate reductase of Suaeda maritima var. macrocarpa (1982), Phytochemistry, 21, 1225-1228.
[Kuo 1982] Kuo, T.M.; Warner, R.L.; Kleinhofs, A. In vitro stability of nitrate reductase from barley leaves (1982), Phytochemistry, 21, 531-533.
[Schloemer 1973] Schloemer, R.H.; Garrett, R.H. Partial purification of the NADH-nitrate reductase complex from Chlorella pyrenoidosa (1973), Plant Physiol., 51, 591-593.
[Hageman 1971] Hageman, R.H.; Hucklesby, D.P. Nitrate reductase from higher plants (1971), Methods Enzymol., 23A, 491-503.
[Sorger 1986] Sorger, G.; Gooden, D.O.; Earle, E.D.; McKinnon, J. NADH nitrate reductase and NAD(P)H nitrate reductase in genetic variants and regenerating callus of maize (1986), Plant Physiol., 82, 473-478.
[Sane 1987] Sane, P.V.; Kumar, N.; Baijal, M.; Singh, K.K.; Kochhar, V.K. Activation of nitrate reductase by calcium and calmodulin (1987), Phytochemistry, 26, 1289-1291.
[Schuster 1989] Schuster, C.; Schmidt, S.; Mohr, H. Effect of nitrate, ammonium, light and a plastidic factor on the appearance of multiple forms of nitrate reductase in mustard (Sinapis alba L.) cotyledons (1989), Planta, 177, 74-83.
[Fido 1987] Fido, R.J. Purification of nitrate reductase from spinach (Spinacia oleracea L.) by immunoaffinity chromatography using a monoclonal antibody (1987), Plant Sci., 50, 111-115.
[Nakagawa 1984] Nakagawa, H.; Poulle, M.; Oaks, A. Characterization of nitrate reductase from corn leaves (Zea mays cv W64A * W182E) (1984), Plant Physiol., 75, 285-289.
[Campbell 1983] Campbell, J.M.; Wray, J.L. Purification of barley nitrate reductase and demonstration of nicked subunits (1983), Phytochemistry, 22, 2375-2382.
[Nakagawa 1985] Nakagawa, H.; Yonemura, Y.; Yamamoto, H.; Sato, T.; Ogura, N.; Sato, R. Spinach nitrate reductase. Purification, molecular weight, and subunit composition (1985), Plant Physiol., 77, 124-128.
[Fido 1984] Fido, R.J.; Notton, B.A. Spinach nitrate reductase: further purification and removal of nicked sub-units by affinity chromatography (1984), Plant Sci. Lett., 37, 87-91.
[Redinbaugh 1985] Redinbaugh, M.G.; Campbell, W.H. Quaternary structure and composition of squash NADH:nitrate reductase (1985), J. Biol. Chem., 260, 3380-3385.
[Oji 1985] Oji, Y.; Mamano, T.; Ryoma, Y.; Miki, Y.; Okamoto, S. Purification and characterization of NADH-nitrate reductase from leaves of 2-row barley, and its activity as affected by some metabolites (1985), J. Plant Physiol., 119, 247-256.
[Moureaux 1989] Moureaux, T.; Leydecker, M.T.; Meyer, C. Purification of nitrate reductase from Nicotiana plumbaginifolia by affinity chromatography using 5AMP-sepharose and monoclonal antibodies (1989), Eur. J. Biochem., 179, 617-620.
[Chamber-Perez 2002] Chamber-Perez, M.A.; Camacho, M.; Burgos R.de C.A.; Mercedes-Lucas, M.; Fernandez-Pascual, M.; Manclus, J.J.; Rosario de Felipe, M. Nitrate reductase isozymes in Bradyrhizobium sp. (Lupinus) bacteroids: localisation, biochemical and kinetic characteristics (2002), J. Plant Physiol., 159, 525-533.
[Jolly 1976] Jolly, S.O.; Campbell, W.; Tolbert, N.E. NADPH- and NADH-nitrate reductases from soybean leaves (1976), Arch. Biochem. Biophys., 174, 431-439.
[Tischler 1978] Tischler, C.R.; Purvis, A.C.; Jordan, W.R. Factors involved in in vitro stabilization of nitrate reductase from cotton (Gossypium ghirsutum L.) cotyledons (1978), Plant Physiol., 61, 714-717.
[Blasco 1997] Blasco, R.; Castillo, F.; Martinez-Luque, M. The assimilatory nitrate reductase from the phototrophic bacterium, Rhodobacter capsulatus E1F1, is a flavoprotein (1997), FEBS Lett., 414, 45-49.
[Lim 2001] Lim, B.S.; Holm, R.H. Bis(Dithiolene)molybdenum Analogues Relevant to the DMSO Reductase Enzyme Family: Synthesis, Structures, and Oxygen Atom Transfer Reactions and Kinetics (2001), J. Am. Chem. Soc., 123, 1920-1930.
[Kanayama 1999] Kanayama, Y.; Kimura, K.; Nakamura, Y.; Ike, T. Purification and characterization of nitrate reductase from nodule cytosol of soybean plants (1999), Physiol. Plant., 105, 396-401.
[Nakamura 1993] Nakamura, Y.; Ikawa, T. Purification and properties of NADH: nitrate reductase from the red alga Porphyra yezoensis (1993), Plant Cell Physiol., 34, 1239-1249.
[Lopes 2002] Lopes, P.F.; Oliveira, M.d.C.; Colepicolo, P. Characterization and daily variation of nitrate reductase in Gracilaria tenuistipitata (Rhodophyta) (2002), Biochem. Biophys. Res. Commun., 295, 50-54.
[Su 1997] Su, W.; Mertens, J.A.; Kanamaru, K.; Campbell, W.H.; Crawford, N.M. Analysis of wild-type and mutant plant nitrate reductase expressed in the methylotrophic yeast Pichia pastoris (1997), Plant Physiol., 115, 1135-1143.
[Gao 1993] Gao, Y.; Smith, G.J.; Albert, R.S. Nitrate reductase from the marine diatom Skeletonema costatum. Biochemical and immunological characterization (1993), Plant Physiol., 103, 1437-1445.
[Barber 2002] Barber, M.J.; Desai, S.K.; Marohnic, C.C.; Hernandez, H.H.; Pollock, V.V. Synthesis and bacterial expression of a gene encoding the heme domain of assimilatory nitrate reductase (2002), Arch. Biochem. Biophys., 402, 38-50.
[Pollock 2002] Pollock, V.V.; Conover, R.C.; Johnson, M.K.; Barber, M.J. Bacterial expression of the molybdenum domain of assimilatory nitrate reductase: production of both the functional molybdenum-containing domain and the nonfunctional tungsten analog (2002), Arch. Biochem. Biophys., 403, 237-248.
[Iwamoto 2003] Iwamoto, K.; Shiraiwa, Y. Characterization of NADH: nitrate reductase from the coccolithophorid Emiliania huxleyi (Lohman) Hay & Mohler (Haptophyceae) (2003), Mar. Biotechnol., 5, 20-26.
[Lo Piero 2003] Lo Piero, A.R.; Cultrone, A.; Monachello, D.; Petrone, G. Different kinetic and regulatory properties of soluble and membrane-bound nitrate reductases in tomato leaves (2003), Plant Sci., 165, 139-145.
[Tsai 2003] Tsai, C.B.; Kaiser, W.M.; Kaldenhoff, R. Molecular cloning and characterization of nitrate reductase from Ricinus communis L. heterologously expressed in Pichia pastoris (2003), Planta, 217, 962-970.
[Desikan 2002] Desikan, R.; Griffiths, R.; Hancock, J.; Neill, S. A new role for an old enzyme: nitrate reductase-mediated nitric oxide generation is required for abscisic acid-induced stomatal closure in Arabidopsis thaliana (2002), Proc. Natl. Acad. Sci. USA, 99, 16314-16318.
[Sherameti 2005] Sherameti, I.; Shahollari, B.; Venus, Y.; Altschmied, L.; Varma, A.; Oelmueller, R. The endophytic fungus Piriformospora indica stimulates the expression of nitrate reductase and the starch-degrading enzyme glucan-water dikinase in tobacco and Arabidopsis roots through a homeodomain transcription factor that binds to a conserved motif in their promoters (2005), J. Biol. Chem., 280, 26241-26247.
[Reda 2006] Reda, M.; Klobus, G. Modifications of the activity of nitrate reductase from cucumber roots (2006), Biol. Plant., 50, 42-47.
[Munzarova 2006] Munzarova, E.; Lorenzen, B.; Brix, H.; Vojtiskova, L.; Votrubova, O. Effect of NH4+/NO3- availability on nitrate reductase activity and nitrogen accumulation in wetland helophytes Phragmites australis and Glyceria maxima (2006), Environ. Exp. Bot., 55, 49-60.
[Carillo 2005] Carillo, P.; Mastrolonardo, G.; Nacca, F.; Fuggi, A. Nitrate reductase in durum wheat seedlings as affected by nitrate nutrition and salinity (2005), Funct. Plant Biol., 32, 209-219.
[Barbier 2005] Barbier, G.G.; Campbell, W.H. Viscosity effects on eukaryotic nitrate reductase activity (2005), J. Biol. Chem., 280, 26049-26054.
[Dubois 2005] Dubois, V.; Botton, E.; Meyer, C.; Rieu, A.; Bedu, M.; Maisonneuve, B.; Mazier, M. Systematic silencing of a tobacco nitrate reductase transgene in lettuce (Lactuca sativa L.) (2005), J. Exp. Bot., 56, 2379-2388.
[Fan 2006] Fan, X.; Gordon-Weeks, R.; Shen, Q.; Miller, A.J. Glutamine transport and feedback regulation of nitrate reductase activity in barley roots leads to changes in cytosolic nitrate pools (2006), J. Exp. Bot., 57, 1333-1340.
[Venkatesan 2005] Venkatesan, S. Impact of genotype and micronutrient applications on nitrate reductase activity of tea leaves (2005), J. Sci. Food Agric., 85, 513-516.
[Correia 2005] Correia, M.J.; Fonseca, F.; Azedo-Silva, J.; Dias, C.; David, M.M.; Barrote, I.; Osorio, M.L.; Osorio, J. Effects of water deficit on the activity of nitrate reductase and content of sugars, nitrate and free amino acids in the leaves and roots of sunflower and white lupin plants growing under two nutrient supply regimes (2005), Physiol. Plant., 124, 61-70.
[Sinnige 2005] Sinnige, M.P.; Roobeek, I.; Bunney, T.D.; Visser, A.J.; Mol, J.N.; de Boer, A.H. Single amino acid variation in barley 14-3-3 proteins leads to functional isoform specificity in the regulation of nitrate reductase (2005), Plant J., 44, 1001-1009.
[Debouba 2006] Debouba, M.; Gouia, H.; Valadier, M.H.; Ghorbel, M.H.; Suzuki, A. Salinity-induced tissue-specific diurnal changes in nitrogen assimilatory enzymes in tomato seedlings grown under high or low nitrate medium (2006), Plant Physiol. Biochem., 44, 409-419.
[Fujii 2008] Fujii, T.; Takaya, N. Denitrification by the fungus Fusarium oxysporum involves NADH-nitrate reductase (2008), Biosci. Biotechnol. Biochem., 72, 412-420.
[Sicher 2008] Sicher, R.C.; Bunce, J.A. Growth, photosynthesis, nitrogen partitioning and responses to CO(2) enrichment in a barley mutant lacking NADH-dependent nitrate reductase activity (2008), Physiol. Plant., 134, 31-40.
[Lambeck 2010] Lambeck, I.; Chi, J.C.; Krizowski, S.; Mueller, S.; Mehlmer, N.; Teige, M.; Fischer, K.; Schwarz, G. Kinetic analysis of 14-3-3-inhibited Arabidopsis thaliana nitrate reductase (2010), Biochemistry, 49, 8177-8186.
[Llamas 2017] Llamas, A.; Chamizo-Ampudia, A.; Tejada-Jimenez, M.; Galvan, A.; Fernandez, E. The molybdenum cofactor enzyme mARC moonlighting or promiscuous enzyme? (2017), Biofactors, 43, 486-494 .
[Chow 2013] Chow, F.; Pedersen, M.; Oliveira, M. Modulation of nitrate reductase activity by photosynthetic electron transport chain and nitric oxide balance in the red macroalga Gracilaria chilensis (Gracilariales, Rhodophyta) (2013), J. Appl. Phycol., 25, 1847-1853 .
[Luque-Almagro 2017] Luque-Almagro, V.M.; Manso, I.; Sullivan, M.J.; Rowley, G.; Ferguson, S.J.; Moreno-Vivian, C.; Richardson, D.J.; Gates, A.J.; Roldan, M.D. Transcriptional and translational adaptation to aerobic nitrate anabolism in the denitrifier Paracoccus denitrificans (2017), Biochem. J., 474, 1769-1787 .
[BRENDA reference 765265] BRENDA reference 765265 
[Pinchbeck 2019] Pinchbeck, B.J.; Soriano-Laguna, M.J.; Sullivan, M.J.; Luque-Almagro, V.M.; Rowley, G.; Ferguson, S.J.; Roldan, M.D.; Richardson, D.J.; Gates, A.J. A dual functional redox enzyme maturation protein for respiratory and assimilatory nitrate reductases in bacteria (2019), Mol. Microbiol., 111, 1592-1603 .
[Mohn 2019] Mohn, M.A.; Thaqi, B.; Fischer-Schrader, K. Isoform-specific NO synthesis by Arabidopsis thaliana nitrate reductase (2019), Plants (Basel), 8, 67 .
[Cardoso 2021] Cardoso, N.C.; Papadopoulos, A.O.; Kana, B.D. Mycobacterium smegmatis does not display functional redundancy in nitrate reductase enzymes (2021), PLoS ONE, 16, e0245745 .